ZKSCAN8P1 (Homo sapiens): relations recorded in Comparative Toxicogenomics Database

ZKSCAN8P1 is affected by 17beta-estradiol [PMID 22574217]; 4,4'-sulfonyldiphenol [PMID 31601247]; S-(1,2-dichlorovinyl)-L-cysteine [PMID 35811015]; acrylamide [PMID 32763439]; benzo[a]pyrene [PMID 27901495]; leflunomide [PMID 28988120]; lipopolysaccharide [PMID 35811015]; sodium arsenite [PMID 34032870]; temozolomide [PMID 31758290].